TAPBPL (Homo sapiens): relations recorded in Comparative Toxicogenomics Database
Gene-to-gene relations here were derived automatically, often by joining two papers through a shared chemical. They need not mean that one gene acts on the other.

TAPBPL has its expression controlled by INS [PMID 28628672]; TGFB1 [PMID 30165855].
TAPBPL is affected by 17beta-estradiol [PMID 30165855]; 2,3,7,8-tetrachlorodibenzodioxine [PMID 29704546]; 3-isobutyl-1-methyl-7H-xanthine [PMID 28628672]; Arsenic [PMID 24525453]; BKM120 [PMID 36139627]; CH-223191 [PMID 29704546]; Licochalcone B [PMID 33647349]; N(alpha)-methyl-L-tryptophan [PMID 31054353]; aflatoxin B1 [PMID 27153756, 30157460]; all-trans-retinoic acid [PMID 33167477]; amiodarone [PMID 19774075]; arsenite(3-) [PMID 23974009]; bisphenol A [PMID 28628672, 29275510, 31601247, 32156529]; cyclosporin A [PMID 25562108, 27989131]; dexamethasone [PMID 28628672]; doxorubicin [PMID 29803840]; entinostat [PMID 27188386]; fulvestrant [PMID 31601247]; indometacin [PMID 28628672]; paracetamol [PMID 29067470, 33387578]; propanal [PMID 26079696]; sotorasib [PMID 36139627]; sunitinib [PMID 31533062]; temozolomide [PMID 31758290]; tert-butyl hydroperoxide [PMID 15336504].
TAPBPL is affected by trametinib [PMID 36139627]; valproic acid [PMID 29154799].